Deleted entry
EC 5.1.3.12
Class: Isomerases > Racemases and epimerases > Acting on carbohydrates and derivatives

[Comment]
  Deleted entry: UDP-glucuronate 5-epimerase. The enzyme has never been purified and the activity was later shown not to exist.

[History]
  EC 5.1.3.12 created 1972, deleted 2020
